# yehLMPQ

Organism: Escherichia coli K-12 MG1655
Source: RegulonDB 14.5
Location: 2204596-2210944, forward strand
Promoter sequences: the transcription start is the capital letter

Genes in order:
1. yehL (b2119): putative AAA+ MoxR family ATPase YehL
2. yehM (b2120): uncharacterized protein YehM
3. yehP (b2121): VWA domain-containing protein YehP
4. yehQ (b2122): SWIM zinc finger domains-containing protein YehQ

Transcription units:
- yehL, yehM, yehP, yehQ. Weak evidence.
